NrtR regulon
Brachybacterium faecium DSM 4810, RegPrecise 3

Biological process: NAD biosynthesis
Effector: Adenosine diphosphate ribose
Regulator family: NrtR
Regulator locus tag: Bfae_03740
Regulog: NrtR - Micrococcineae
Regulator type: Transcription factor
Regulation mode: repressor
Size: 5 genes in 1 operons
Method: comparative genomics reconstruction; positions are relative to the first gene's start codon

Regulated operons:
- nrtR-nadA-nadB-nadC-sufS. Sites: TTCTGGTCACCGTGAGACTAA at -72 (score 4.7); TAAAGGTCAACGCGACTTTAA at -36 (score 5.6). Genes: nrtR (Bfae_03740): Nudix-related transcriptional regulator NrtR; nadA (Bfae_03750): Quinolinate synthetase (EC 4.1.99.-); nadB (Bfae_03760): L-aspartate oxidase (EC 1.4.3.16); nadC (Bfae_03770): Quinolinate phosphoribosyltransferase [decarboxylating] (EC 2.4.2.19); sufS (Bfae_03780): Cysteine desulfurase (EC 2.8.1.7).
